Protein: DGKD (diacylglycerol kinase delta)
Species: Homo sapiens
Database: PhosphoSitePlus regulatory sites
Protein type: EC 2.7.1.107; Kinase, lipid; Lipid Metabolism - glycerolipid; Lipid Metabolism - glycerophospholipid; Motility/polarity/chemotaxis
UniProt: Q16760

Modified sites with a known effect (2):
- S66 phosphorylation: MLTKQNNsFQRSKRR | domain PH | function: intracellular localization | note: Phosphorylation appears to disrupt translocation of DAGK to the plasma membrane. | PMID 15228384
- S70 phosphorylation: QNNSFQRsKRRYFKL | domain PH | function: intracellular localization | note: Phosphorylation appears to disrupt translocation of DAGK to the plasma membrane. | PMID 15228384
